Lysine biosynthesis; rn01100 Metabolic pathways; rn01120 Microbial metabolism in diverse environments; rn01230 Biosynthesis of amino acids in Acinetobacter baumannii ATCC 19606 = CIP 70.34 = JCM 6841
Subsystem of Curated model of A. baumannii ATCC 19606 (BioModels MODEL2406250008), a genome-scale metabolic model of Acinetobacter baumannii ATCC 19606 = CIP 70.34 = JCM 6841. It holds 1 reaction and 1 gene.

1. N-Succinyl-LL-2,6-diaminoheptanedioate amidohydrolase (R02734), EC 3.5.1.18
   N-Succinyl-LL-2,6-diaminoheptanedioate + H2O → LL-2,6-Diaminoheptanedioate + Succinate  (cytoplasm)
   Genes: PROKKA_01664